L-methionine biosynthesis via de novo pathway in Danio rerio (Zebrafish) (Brachydanio rerio)

Class: Amino-acid biosynthesis

Sub-pathway: L-methionine from L-homocysteine (BhmT route)
Step 1 of 1: Betaine--homocysteine S-methyltransferase 1, gene bhmt, UniProt Q32LQ4, EC 2.1.1.5
  L-homocysteine + glycine betaine = N,N-dimethylglycine + L-methionine [RHEA:22336]
  Cofactors: Zn(2+)
  Location: Cytoplasm
